rer1 (ZFIN:ZDB-GENE-040426-1494)
GO-CAM causal activity model. Organism: Danio rerio.

Annotated activities:
- rer1 acts causally upstream of or within cilium assembly [mutant phenotype: PMID 23479743]
- rer1 has no recorded molecular function [no data found: GO_REF:0000015]